Organism: Pseudomonas paraeruginosa (strain DSM 24068 / PA7) (Pseudomonas aeruginosa (strain PA7))

Member: Cysteine desulfurase IscS, gene iscS (PSPA7_1299), UniProt A6V0U8, EC 2.8.1.7
  (sulfur carrier)-H + L-cysteine = (sulfur carrier)-SH + L-alanine [RHEA:43892]
  Cofactors: pyridoxal 5'-phosphate
  Location: Cytoplasm
  Evidence for the pathway: by sequence model

Pathway: iron-sulfur cluster biosynthesis (cofactor biosynthesis) in Pseudomonas paraeruginosa (strain DSM 24068 / PA7) (Pseudomonas aeruginosa (strain PA7)).
